microRNA: hsa-miR-6513-3p
Species: Mus musculus
Database: miRTarBase
Content: experimentally tested microRNA to target interactions; genes are those of the organism named

Weak evidence from HITS-CLIP聽, PMID 24038734 (1):
Fam120c
